Targets and therapies for B-cell non-Hodgkin's lymphoma (B-NHL) within the context of the 10 hallmarks of cancer and overlapping oncogenic signaling pathways
Novel Therapeutics for Aggressive Non-Hodgkin's Lymphoma. Daruka Mahadevan, et al. J Clin Oncol. 2011 May 10;29(14):1876-1884. PMC3138544, Fig 1

Targets and therapies for B-cell non-Hodgkin's lymphoma (B-NHL) within the context of the 10 hallmarks of cancer and overlapping oncogenic signaling pathways. (A) B-cell antigen receptor (BCR) composed of membrane immunoglobulin and associated Igα/Igβ (CD79a/CD79b) when bound to antigen (Ag) leads to BCR aggregation, while the α-β heterodimer transduces signals that rapidly activate Src family kinases Lyn (Blk and Fyn) and immediate downstream tyrosine kinases spleen tyrosine kinase (Syk) and Bruton's tyrosine kinase (Btk), initiating a complex signaling cascade involving multiple adaptors, protein kinases, phosphatases, GTPases, and transcription factors that result in distinct consequences, including differentiation, survival, apoptosis, proliferation, and tolerance. Negative feedback loops that regulate BCR signaling (Lyn/CD22/Shp-1 pathway, SHIP, Cbl, Dok-1, Dok-3, FcγRIIB1, PIR-B, and BCR internalization) are not included in figure. In aggressive B-NHL, uncontrolled activation and proliferation of B-cells resulting from chronic active BCR signaling have been targeted and include (1) Syk (fostamatinib), (2) Btk (PCI-32765), (3) protein kinase C beta (PCKβ; enzastaurin), and (4) mammalian target of rapamycin (mTOR; temsirolimus, everolimus, deferolimus), highlighted in green with red inhibitor sign. Therapeutic targets in orange with red inhibitor sign with question mark are targets in B-NHL for which drugs are or may be available for evaluation in clinical trials. The aberrantly activated nuclear factor kappa B (NF-κB) pathway has been targeted by overwhelming stress response by inhibiting (5) proteasome (bortezomib). Insensitivity to growth inhibitory signaling by epigenetic modulation has been evaluated by blocking (6) histone deacytelace (vorinostat, mocetinostat). Targeting other epigenetic enzymes such as DNA methyltrasferase (DNMT) is of interest, particularly as combinations. Agents promoting apoptosis (7) BCL2/BCLXL (ABT263) have entered clinical trials with promising activity. (B) Limitless replicative potential can be halted by inhibiting cell-cycle kinases (8) G1-S-G2 phase (cyclin-dependent kinases, checkpoint kinases) and (9) M phase (Aurora A/B). (C) Key hallmarks in the extracellular-stromal compartment critical for targeted therapies include (10) immune evasion (lenalidomide; inhibits T regulatory cells [Tregs]), invasion, and metastasis; neo-angiogenesis (bevacizumab, vascular endothelial growth factor receptor/platelet-derived growth factor receptor tyrosine kinase inhibitors); cytokines (AMD3100); and tumor-stroma interactions. BCAP, B-cell adaptor for phosphatidylinositol 3-kinase; PI3K, phosphoinositide 3-kinase; PLCγ2, phospholipase C gamma 2; BLNK, B-cell linker; GRB2, growth factor receptor-bound protein 2; LAB, linker of activated B cells; SOS, son of sevenless; CARMA1, Caspase recruitment domain–containing membrane-associated guanylate kinase protein 1; MALT, mucosa-associated lymphoid tissue; IKK, IκB kinase; TSC2, tuberous sclerosis protein 2; Me, methyl; His, histone; HDAC, histone deacetylase acetylation.

Automatic matches of the figure's words to Homo sapiens gene names (unchecked): LYN, BTK, RHEB, MTOR, IK
